Pathway figure: JNK Signaling in Drosophila Aging and Longevity
Paper: JNK Signaling in Drosophila Aging and Longevity. Tian Gan, et al. Int J Mol Sci. 2021 Sep;22(17):9649. PMC8431792, F1
Automatic matches of the figure's words to Drosophila melanogaster gene names (unchecked): Tak1, Ask1, foxo, hep, bsk, slpr, Mkk4, Prx2, dpp, puc, MtnA, Sesn, l(2)efl, Mmp1, Thor

Caption: JNK pathway cascade in Drosophila. Stress-induced JNK signaling is initiated by JNK kinase kinases (JNKKKs), leading to the phosphorylation of JNK kinases (JNKKs) and subsequent Bsk (JNK) phosphorylation. Activated Bsk (JNK) drives downstream transcription factors AP-1 dimer or FOXO to trigger the expression of target genes. Several target proteins, such as Puc and Jafrac1, inhibit Bsk function, forming a negative feedback loop to regulate JNK signaling activity.
